Main pathways of NFKB activation
Targeting the NFκB Signaling Pathways for Breast Cancer Prevention and Therapy. Wei Wang, et al. Curr Med Chem. 2015;22(2):264-289. PMC6690202, F1

On the left is the TNFα-dependent canonical signaling pathway. The binding of TNFα to the TNF receptor, TNFR1, triggers the sequential recruitment of the adaptors, TRADD (TNFR1-associated death domain protein), RIP (Receptor-interacting protein) and TRAF2 (TNF receptor-associated factor 2), to the membrane. Then, TRAF2 mediates the recruitment of the IκB kinase (IKK) complex, composed of IKKα, IKKβ and NEMO (NF-kappa-B essential modulator), to the TNFR1 signaling complex, which causes IKKβ activation. The activation of IKKβ leads to IκBα phosphorylation on specific residues, which induces polyubiquitination through the binding of ubiquitin proteins, finally leading to its degradation through the proteasome pathway. The p50-p65 heterodimer then binds to specific κB sites and activates a variety of NFκB target genes coding for pro-inflammatory cytokines (such as IL-6) and chemokines. On the right is the alternative, non-canonical, pathway of NFκB activation. This pathway relies on the recruitment of the TRAF2-TRAF3 heterodimer to the CD40 receptor. TRAF3 links the E3 ligases c-IAP1/2 (cellular inhibitor of apoptosis 1/2) to the kinase, NIK (NFκB-inducing kinase). NIK is activated by phosphorylation, and is also subjected to a c-IAP1/2-dependent degradative polyubiquitination. IKKα homodimers are activated by NIK and phosphorylate the inhibitory molecule, p100, the partial processing (via proteasomal degradation) of which generates the NFκB protein, p52. p52 moves into the nucleus as a heterodimer with RelB to regulate the expression of genes involved in lymphoid organogenesis or coding for chemokines.

Automatic matches of the figure's words to Homo sapiens gene names (unchecked): CD40, TRADD, TAB2, TAB3, REL, RELB
